MNXR136702: 15-cis-phytoene:plastoquinone oxidoreductase

Reaction: AH2 + all-trans-phytofluene = all-trans-phytoene + A
Not balanced or not checked.
Compounds:
- AH2 (MNXM1102421; seedM:cpd11610)
- all-trans-phytofluene (MNXM1364456; chebi:28129), C40H62, charge 0, SMILES CC(C)=CCC/C(C)=C/CC/C(C)=C/C=C/C(C)=C/C=C/C=C(\C)CC/C=C(\C)CC/C=C(\C)CCC=C(C)C
- all-trans-phytoene (MNXM1370263; chebi:8191), C40H64, charge 0, SMILES CC(C)=CCC/C(C)=C/CC/C(C)=C/CC/C(C)=C/C=C/C=C(\C)CC/C=C(\C)CC/C=C(\C)CCC=C(C)C
- A (MNXM35; chebi:13193), H4*, charge 0, SMILES [H][*]([H])([H])[H]
EC numbers: 1.3.5.5 (15-cis-phytoene desaturase)

The same reaction in each source database:
- ModelSEED rxn11619 (15-cis-phytoene:plastoquinone oxidoreductase; R04786): Phytoene + A = Phytofluene + AH2
